Type: protein
Organism: Homo sapiens

Curated causal relations that act on it:
1. CEBPA (CCAAT/enhancer-binding protein alpha) increases the expression of [this protein] by transcriptional regulation (indirect).
  Evidence (PMID 18671304; Homo sapiens, HuH-7 cell): HCV-induced ROS stabilized the expression of two negative [this protein] regulators, HIF1alpha and HIF2alpha, and its expression was decreased by a HDAC inhibitor or an anti-oxidant. HCV-induced ROS also caused hypoacetylation of histones and inhibited binding of two positive regulators, C/EBPalpha and STAT3, to the [this protein] promoter, whereas anti-oxidant treatment of cells recovered C/EBPalpha and STAT3 binding to the [this protein] promoter.
2. GATA4 (Transcription factor GATA-4) increases the expression of [this protein] by transcriptional regulation (indirect).
  Evidence (PMID 21609320; Homo sapiens, Hep-G2 cell): Co-transfection of a GATA-4 expression vector with a [this protein] promoter reporter construct enhanced [this protein] promoter transcriptional activity.
3. STAT3 (Signal transducer and activator of transcription 3) increases the expression of [this protein] by transcriptional regulation (indirect).
  Evidence (PMID 18671304; Homo sapiens, HuH-7 cell): HCV-induced ROS stabilized the expression of two negative [this protein] regulators, HIF1alpha and HIF2alpha, and its expression was decreased by a HDAC inhibitor or an anti-oxidant. HCV-induced ROS also caused hypoacetylation of histones and inhibited binding of two positive regulators, C/EBPalpha and STAT3, to the [this protein] promoter, whereas anti-oxidant treatment of cells recovered C/EBPalpha and STAT3 binding to the [this protein] promoter.

Regulated entity: HAMP
Identifier: P81172
Protein name: Hepcidin